Reaction: 2-Dehydropantoate + NHDPH <-> (R)-Pantoate + NHDP+ (SABIO-RK)

Escherichia coli: 2-dehydropantoate 2-reductase (EC 1.1.1.169), panE (P0A9J4). Source: Substrate specificity and kinetic isotope effect analysis of the Eschericia coli ketopantoate reductase (PMID 14503879).
  NHDPH + 2-Dehydropantoate => NHDP+ + (R)-Pantoate; rate law Michaelis-Menten; pH 7.5, 25 °C; Km(NHDPH) 0.00012 ± 1e-05 M, concentration(2-Dehydropantoate) 0.001 M